Reactions and enzymes of one metabolic pathway
1. L-proline betaine = D-proline betaine
   enzyme: 4-hydroxyproline betaine 2-epimerase (EC 5.1.1.22)
   note: natural substrates
   ids: MetaCyc RXN-15941; BRENDA BR52001
2. L-proline betaine + NADPH + H+ + O2 = N-methyl-L-proline + formaldehyde + NADP+ + H2O
   enzyme: stachydrine N-demethylase (EC 1.14.13.247)
   note: natural substrates
   ids: MetaCyc R501-RXN; BRENDA BR52984
3. L-proline betaine + NADH + H+ + O2 = N-methyl-L-proline + formaldehyde + NAD+ + H2O
   enzyme: stachydrine N-demethylase (EC 1.14.13.247)
   note: natural substrates
   ids: MetaCyc R501-RXN_WOP; BRENDA BR52984_WOP
4. N-methyl-L-proline + dioxygen + H2O = L-proline + formaldehyde + hydrogen peroxide
   enzyme:  (EC 1.5.3)
   note: natural substrates
   ids: MetaCyc R502-RXN
Gene names in square brackets are Swiss-Prot proteins with that EC number.

Pathway: proline betaine degradation I (MetaCyc pathway; reactions matched in BKMS-react)